# N0-N3a:O3a-*:N2a-N3a; N2a-N3a:*-*:N0-N3a
KEGG reaction class RC02861 (atom-type changes at the reaction centre, the different atoms and the matched atoms)

Substrate-product pairs:
- Nitrogen / Nitrous oxide

Reactions:
- Nitrogen + 2 Ferricytochrome c + H2O <=> Nitrous oxide + 2 Ferrocytochrome c + 2 H+ (R02804)
